A pathway in Bos taurus.

Interactions:
- (WNT1, WNT3A, WNT8A) binds FZD3
- FZD3 stimulates (DVL3, DVL2, DVL1)
- (DVL3, DVL2, DVL1) inhibits (AXIN2, AXIN1)
- (AXIN2, AXIN1) stimulates GSK3B
- GSK3B inhibits CTNNB1
- CTNNB1 binds (TCF7L1, TCF7L2 (TCF4))
- (TCF7L1, TCF7L2 (TCF4)) -> GBX2 (transcription/translation)
- (TCF7L1, TCF7L2 (TCF4)) -> ZIC1 (transcription/translation)
- (TCF7L1, TCF7L2 (TCF4)) -> (PAX3, PAX7 (LOC536229)) (transcription/translation)
- (TCF7L1, TCF7L2 (TCF4)) -> MSX1 (transcription/translation)
- (TCF7L1, TCF7L2 (TCF4)) -> FOXD3 (transcription/translation)
- (TCF7L1, TCF7L2 (TCF4)) -> Snail/Slug (SNAI1, SNAI2) (transcription/translation)
- (TCF7L1, TCF7L2 (TCF4)) -> ID1 (transcription/translation)
- (TCF7L1, TCF7L2 (TCF4)) -> SOX10 (transcription/translation)
- (TCF7L1, TCF7L2 (TCF4)) -> SOX9 (transcription/translation)
- GBX2 -> (PAX3, PAX7 (LOC536229)) (transcription/translation)
- GBX2 -> MSX1 (transcription/translation)
- (PAX3, PAX7 (LOC536229)) -> FOXD3 (transcription/translation)
- (PAX3, PAX7 (LOC536229)) -> Snail/Slug (SNAI1, SNAI2) (transcription/translation)
- FOXD3 -> TWIST1 (transcription/translation)
- FOXD3 -> CDH2 (transcription/translation) (inhitory transcriptional regulation)
- FOXD3 -> ITGB1 (transcription/translation)
- FOXD3 -> CDH7 (transcription/translation)
- Snail/Slug (SNAI1, SNAI2) -> FOXD3 (transcription/translation)
- Snail/Slug (SNAI1, SNAI2) -> TWIST1 (transcription/translation)
- Snail/Slug (SNAI1, SNAI2) -> SOX10 (transcription/translation)
- Snail/Slug (SNAI1, SNAI2) -> CDH6 (transcription/translation) (inhitory transcriptional regulation)
- Snail/Slug (SNAI1, SNAI2) -> E-CADHERIN (CDH1) (transcription/translation) (inhitory transcriptional regulation)
- SOX10 -> FOXD3 (transcription/translation)
- SOX10 -> Snail/Slug (SNAI1, SNAI2) (transcription/translation)
- SOX10 -> SOX9 (transcription/translation)
- SOX10 -> CDH2 (transcription/translation) (inhitory transcriptional regulation)
- SOX10 -> ITGB1 (transcription/translation)
- SOX9 -> Snail/Slug (SNAI1, SNAI2) (transcription/translation)
- SOX9 -> SOX10 (transcription/translation)
- MSX1 -> ZIC1 (transcription/translation)
- MSX1 -> TFAP2A (transcription/translation)
- MSX1 -> FOXD3 (transcription/translation)
- MSX1 -> Snail/Slug (SNAI1, SNAI2) (transcription/translation)
- ZIC1 -> (PAX3, PAX7 (LOC536229)) (transcription/translation)
- ZIC1 -> FOXD3 (transcription/translation)
- ZIC1 -> ID1 (transcription/translation)
- ZIC1 -> MYC (transcription/translation)
- MYC -> (PAX3, PAX7 (LOC536229)) (transcription/translation)
- MYC -> MSX1 (transcription/translation)
- MYC -> ID1 (transcription/translation)
- TFAP2A -> (PAX3, PAX7 (LOC536229)) (transcription/translation)
- TFAP2A -> MSX1 (transcription/translation)
- TFAP2A -> Snail/Slug (SNAI1, SNAI2) (transcription/translation)
- TFAP2A -> ID1 (transcription/translation)
- TFAP2A -> MYC (transcription/translation)
- SOX10 -> SOX10 (transcription/translation)
- (BMP7, BMP4) -- BMP4
- BMP4 leads to SMAD1
- SMAD1 -> ZIC1 (transcription/translation)
- SMAD1 -> DLX5 (transcription/translation)
- SMAD1 -> (PAX3, PAX7 (LOC536229)) (transcription/translation)
- SMAD1 -> MSX1 (transcription/translation)
- SMAD1 -> MSX2 (transcription/translation)
- SMAD1 -> Snail/Slug (SNAI1, SNAI2) (transcription/translation)
- SMAD1 -> ID1 (transcription/translation)
- DLX5 -> MSX1 (transcription/translation)
- (DLL3, DLL4, DLL1) binds (NOTCH1, NOTCH4, NOTCH2, NOTCH3)
- (NOTCH1, NOTCH4, NOTCH2, NOTCH3) -> MSX1 (transcription/translation)
- (NOTCH1, NOTCH4, NOTCH2, NOTCH3) -> HEY2 (transcription/translation)
- (NOTCH1, NOTCH4, NOTCH2, NOTCH3) -> TWIST1 (transcription/translation)
- (NOTCH1, NOTCH4, NOTCH2, NOTCH3) -> SOX10 (transcription/translation)
- (NOTCH1, NOTCH4, NOTCH2, NOTCH3) -> (HES5, HES1) (transcription/translation) (this step inhibits Sensory Neurons)
- (NOTCH1, NOTCH4, NOTCH2, NOTCH3) -> RBPJ (transcription/translation)
- HEY2 -> FOXD3 (transcription/translation)
- HEY2 -> Snail/Slug (SNAI1, SNAI2) (transcription/translation)
- (HES5, HES1) -> GFAP (transcription/translation)
- GFAP -> Glia (transcription/translation)
- RBPJ leads to (HES5, HES1) (dashed line)
- (HES5, HES1) -> COL2A1 (transcription/translation)
- HOXA1 -> ZIC1 (transcription/translation)
- HOXA1 -> LHX5 (transcription/translation)
- HOXA1 -> FOXD3 (transcription/translation)
- SOX5 -> Snail/Slug (SNAI1, SNAI2) (transcription/translation)
- SOX5 -> RHOB (transcription/translation)
- SOX5 -> FOXD3 (transcription/translation) (inhitory transcriptional regulation)
- SOX5 -> SOX10 (transcription/translation) (inhitory transcriptional regulation)
- FOXD3 -> FOXD3 (transcription/translation) (inhitory transcriptional regulation)
- FOXD3 -> Snail/Slug (SNAI1, SNAI2) (transcription/translation) (inhitory transcriptional regulation)
- MYB -> SOX10 (transcription/translation)
- MYB -> ETS1 (transcription/translation)
- ETS1 -> SOX10 (transcription/translation)
- (FGF2, FGF8, FGF19) binds (FGFR1, FGFR2, FGFR3)
- (FGFR1, FGFR2, FGFR3) leads to Nuclear TFs
- Nuclear TFs -> ZIC1 (transcription/translation)
- Nuclear TFs -> (PAX3, PAX7 (LOC536229)) (transcription/translation)
- Nuclear TFs -> MSX1 (transcription/translation)
- Nuclear TFs -> ZIC5 (transcription/translation)
- Nuclear TFs -> Snail/Slug (SNAI1, SNAI2) (transcription/translation)
- (NFKB1, NFKB2) -> SOX10 (transcription/translation)
- (PAX3, PAX7 (LOC536229)) -> SOX10 (transcription/translation)
- TFAP2A -> SOX10 (transcription/translation)
- ID1 inhibits [Differentiation]
- [Differentiation] -> SOX10 (transcription/translation)
- [Differentiation] -> SOX9 (transcription/translation)
- SOX10 -> MITF (transcription/translation)
- SOX10 -> DCT (transcription/translation)
- MITF -> DCT (transcription/translation)
- SOX9 -> COL11A2 (transcription/translation)
- SOX9 -> COL2A1 (transcription/translation)
- SOX9 -> MIA (transcription/translation)
- ISL1 -> NEUROG1 (transcription/translation) (inhitory transcriptional regulation)
- ISL1 -> (LHX1, LHX2) (transcription/translation) (inhitory transcriptional regulation)
- ISL1 -> (OLIG1, OLIG2) (transcription/translation) (inhitory transcriptional regulation)
- (LHX1, LHX2) -> Sensory Neurons (transcription/translation)
- (OLIG1, OLIG2) -> Sensory Neurons (transcription/translation)
- FOXD3 -> PAX3 (transcription/translation) (inhitory transcriptional regulation)
- PAX3 -> MITF (transcription/translation)
- MITF -> Glia (transcription/translation)
- (PAX3, PAX7 (LOC536229)) -> MITF (transcription/translation)
- SOX10 -> NEUROG1 (transcription/translation)
- SOX10 -> GJB1 (transcription/translation)
- SOX10 -> ASCL1 (transcription/translation)
- SOX10 -> MPZ (transcription/translation)
- SOX10 -> PHOX2B (transcription/translation)
- SOX10 -> PMP22 (transcription/translation)
- SOX10 -> MBP (transcription/translation)
- GJB1 -> Glia (transcription/translation)
- ASCL1 -> Autonomic Nervous System (transcription/translation)
- MPZ -> Glia (transcription/translation)
- PMP22 -> Glia (transcription/translation)
- MBP -> Glia (transcription/translation)
- SOX5 -> COL2A1 (transcription/translation)
- SOX5 binds CTBP2
- SOX5 binds (HDAC1, HDAC2, HDAC3, HDAC4, HDAC5, HDAC6, HDAC7, HDAC8, HDAC9, HDAC10, HDAC11)
- CTBP2 -> MITF (transcription/translation) (inhitory transcriptional regulation)
- CTBP2 inhibits MITF
- CTBP2 -> DCT (transcription/translation) (inhitory transcriptional regulation)
- (HDAC1, HDAC2, HDAC3, HDAC4, HDAC5, HDAC6, HDAC7, HDAC8, HDAC9, HDAC10, HDAC11) -> MITF (transcription/translation) (inhitory transcriptional regulation)
- (HDAC1, HDAC2, HDAC3, HDAC4, HDAC5, HDAC6, HDAC7, HDAC8, HDAC9, HDAC10, HDAC11) -> DCT (transcription/translation) (inhitory transcriptional regulation)
- HOXB1 -> Glia (transcription/translation)

Also drawn, without a connecting line: PRTG; TBX6; TLX2; TFAP2B; DMBX1; HAND1; OLIG3

Genes and proteins (101): BMP7, RHOB, MYB, ITGB1, WNT1, TFAP2A, ZIC1, PAX3, LOC536229, DLX5, MSX1, MSX2, FOXD3, SNAI1, SNAI2, WNT3A, FZD3, GSK3B, CTNNB1, TCF7L1, TCF4, GBX2, AXIN2, AXIN1, DVL3, DVL2, DVL1, BMP4, SMAD1, ID1, NOTCH1, DLL3, NOTCH4, NOTCH2, DLL4, NOTCH3, DLL1, HEY2, TWIST1, SOX10, FGF2, HES5, HES1, RBPJ, FGFR1, FGFR2, FGFR3, ZIC5, MYC, SOX9, ISL1, CDH6, CDH2, CDH1, SOX5, ETS1, NFKB1, CDH7, NFKB2, NEUROG1, PHOX2B, GFAP, OLIG1, OLIG2, GJB1, ASCL1, MITF, PMP22, MPZ, MBP, LHX1, LHX2, FGF8, FGF19, HDAC1, HDAC2, HDAC3, HDAC4, HDAC5, HDAC6, HDAC7, HDAC8, HDAC9, HDAC10, HDAC11, CTBP2, DCT, COL2A1, COL11A2, MIA, WNT8A, HOXB1, PRTG, OLIG3, TBX6, HOXA1, LHX5, TLX2, TFAP2B, DMBX1, HAND1

This is the pathway: Neural crest differentiation
Bos taurus pathway, WikiPathways WP3273
This pathway was inferred from Homo sapiens pathway WP2064 with a 99.0% conversion rate.
Classified as: regulatory pathway; migratory cranial neural crest cell; neural crest derived neuron

Gene regulatory network model of cranial neural crest cell (CNCC) development, adaped from PMID: 19575671. Most interactions in the model are proposed to regulate transcription of core factors involved involved in neural crest and downstream progenitor specification. Transcriptional regulation arrows are proposed to promote transcription, unless a graphical T-bar is present at the end of the arrow (commented to be inhibitors of transcriptional regulation). Additional gene information was obtained from http://www.ncbi.nlm.nih.gov/books/NBK53143

When citing thies pathway, please reference the source publication (PMID: 19575671).

Linked pathways: Differentiation
Diagram labels: Neural plate border; Other Implicated; (intermed); (high); Delta; Premigratory CNCC; Epidermis; Neural plate; Mesoderm; Migratory CNCC; Neurons/glia; Melanocytes; Chondrocytes
Literature for components:
- WNT8A: PMID 14973296
- HOXB1: PMID 12815623
- PRTG: PMID 21108791
- OLIG3: PMID 15731351
- TBX6: PMID 20083100
- HOXA1: PMID 21784065
- TLX2: PMID 16402914
- TFAP2B: PMID 15944192
- DMBX1: PMID 16845469
- HAND1: PMID 16845469
References:
- Betancur P et al. (2010) Assembling neural crest regulatory circuits into a gene regulatory network. Annu Rev Cell Dev Biol. PMID 19575671
- Lewis JL et al. (2004) Reiterated Wnt signaling during zebrafish neural crest development. Development. PMID 14973296
- Arenkiel BR et al. (2003) Hoxb1 neural crest preferentially form glia of the PNS. Dev Dyn. PMID 12815623
- Takahashi KF et al. (2010) Protogenin, a new member of the immunoglobulin superfamily, is implicated in the development of the mouse lower first molar. BMC Dev Biol. PMID 21108791
- Filippi A et al. (2005) The basic helix-loop-helix olig3 establishes the neural plate boundary of the trunk and is necessary for development of the dorsal spinal cord. Proc Natl Acad Sci U S A. PMID 15731351
- Callery EM et al. (2010) A divergent Tbx6-related gene and Tbx6 are both required for neural crest and intermediate mesoderm development in Xenopus. Dev Biol. PMID 20083100
- Makki N et al. (2011) Identification of novel Hoxa1 downstream targets regulating hindbrain, neural crest and inner ear development. Dev Biol. PMID 21784065
- Borghini S et al. (2006) The TLX2 homeobox gene is a transcriptional target of PHOX2B in neural-crest-derived cells. Biochem J. PMID 16402914
- Knight RD et al. (2005) AP2-dependent signals from the ectoderm regulate craniofacial development in the zebrafish embryo. Development. PMID 15944192
- Ohtoshi A et al. (2006) Generation and maintenance of Dmbx1 gene-targeted mutant alleles. Mamm Genome. PMID 16845469